Organism: Homo sapiens
Source: OmniPath curated transcription factor targets

Targets, with the resources that list them (1):
- RARA (retinoic acid receptor alpha): TRRUST; PMID 16166294

Transcription factor: CRABP2 (cellular retinoic acid binding protein 2)
